ARHGAP21 (Rho GTPase activating protein 21)
Signalling relations curated in SPIKE. Organism: Homo sapiens.

- Member of: RhoGAPs (family)
- Interacts with: SFN [PMID 15778465]; YWHAZ [PMID 15161933]; GAS7 (IP) [PMID 16713569]